praeruptorin A
Mus musculus, Comparative Toxicogenomics Database, MeSH C441070

Interactions in context:
- praeruptorin A inhibits the reaction [Lipopolysaccharides results in increased expression of IL1B mRNA] (PMID 20842678)
- praeruptorin A inhibits the reaction [Lipopolysaccharides results in increased expression of IL1B protein] (PMID 20842678)
- praeruptorin A inhibits the reaction [Lipopolysaccharides results in increased degradation of NFKBIA protein] (PMID 20842678)
- praeruptorin A inhibits the reaction [Lipopolysaccharides results in increased expression of NOS2 mRNA] (PMID 20842678)
- praeruptorin A inhibits the reaction [[Lipopolysaccharides results in increased expression of NOS2 protein] which results in increased chemical synthesis of Nitric Oxide] (PMID 20842678)
- praeruptorin A inhibits the reaction [Lipopolysaccharides results in increased expression of TNF mRNA] (PMID 20842678)
- praeruptorin A inhibits the reaction [Lipopolysaccharides results in increased expression of TNF protein] (PMID 20842678)
